A pathway in Saccharomyces cerevisiae.

How the pathway is wired (the order is not curated; it follows the arrows of the diagram):
1. amino acids -> Amino acid permeases
2. Amino acid permeases -> amino acids
3. amino acids -> TorC1 complex {Active}
4. TorC1 complex {Active} binds Sch9p kinase
5. TorC1 complex {Active} -| Crf1p repressor
6. TorC1 complex {Active} -| Sfp1p TF
7. Sch9p kinase stimulates Sch9p kinase {Active}
8. Crf1p repressor -> Crf1p repressor {Active} [nucleus] (promoted by Yak1p kinase)
9. Crf1p repressor {Active} [nucleus] -| Ifh1p activator [nucleus]
10. Sfp1p TF -> Sfp1p TF {Active} [nucleus] (promoted by Sch9p kinase {Active})
11. D-Glucose -> Gpr1p receptor
12. Gpr1p receptor -> Cyr1p adenylate cyclase
13. Cyr1p adenylate cyclase -> Tpk2p kinase
14. Tpk1p kinase modifies Maf1p regulator {Active}
15. Tpk1p kinase -| Yak1p kinase
16. Maf1p regulator {Active} -> Maf1p regulator (promoted by Sch9p kinase {Active})
17. Maf1p regulator {Active} -> Maf1p regulator [nucleus]
18. Maf1p regulator [nucleus] -| RNA Pol III [nucleus]
19. RNA Pol III [nucleus] -> Transcription of 5S RNA genes tRNA genes [nucleus]
20. Rrn3p TF -> Rrn3p TF {Active} [nucleus] (modified by Tpk1p kinase)
21. RNA Pol II [nucleus] -> Transcription of ribosomal protein genes ribosome biogenesis genes [nucleus]
22. RNA Pol I [nucleus] -> Transcription of rDNA genes [nucleus]

Also drawn, without a connecting line: cAMP; Tpk3p kinase; TorC1 complex [nucleus]; Fhl1p regulator [nucleus]

Members (13): RRN3, SFP1, MAF1, SCH9, GPR1, TPK1, TPK3, YAK1, CRF1, FHL1, IFH1, TPK2, CYR1

Compounds: D-Glucose, amino acids, cAMP

This is the pathway: Nutrient control of ribosomal gene expression
Saccharomyces cerevisiae pathway, WikiPathways WP2869
Classified as: regulatory pathway; signaling pathway

Ribosomes are highly conserved large ribonucleoprotein (RNP) particles, consisting in yeast of a large 60S subunit and a small 40S subunit, that perform protein synthesis. Yeast ribosomes contain one copy each of four ribosomal RNAs (5S, 5.8S, 18S, and 25S; produced in two separate transcripts encoded within the rDNA repeat present as hundreds of copies on Chromosome 12) and 79 different ribosomal proteins (r-proteins), which are encoded by 137 different genes scattered about the genome, 59 of which are duplicated. The 60S subunit contains 46 proteins and three RNA molecules: 25S RNA of 3392 nt, hydrogen bonded to the 5.8S RNA of 158 nt and associated with the 5S RNA of 121 nt. The 40S subunit has a single 18S RNA of 1798 nt and 33 proteins. All yeast ribosomal proteins have a mammalian homolog.
PMID: 10690410, PMID: 22884264, PMID: 9421530, PMID: 9396790

In a rapidly growing yeast cell, 60% of total transcription is devoted to ribosomal RNA, and 50% of RNA polymerase II transcription and 90% of mRNA splicing are devoted to the production of mRNAs for r-proteins. Coordinate regulation of the rRNA genes and 137 r-protein genes is affected by nutritional cues and a number of signal transduction pathways that can abruptly induce or silence the ribosomal genes, whose transcripts have naturally short lifetimes, leading to major implications for the expression of other genes as well. The expression of some r-protein genes is influenced by Abf1p, and most are directly induced by binding of Rap1p to their promoters, which excludes nucleosomes and recruits Fhl1p and Ifh1p to drive transcription.
PMID: 10409730, PMID: 12509467, PMID: 10542411, PMID: 2207166, PMID: 16782874

Ribosome synthesis is under nutrient control.  Synthesis of the four rRNAs and 79 different proteins  in equimolar amounts is one of the most energetically expensive cellular processes, and must be coordinated together.  Ribosome biogenesis requires all three RNA polymerases: Pol I for rRNA genes, Pol II for ribosomal protein genes, and Pol III for tRNA and 5S RNA genes. Therefore, sensing quality and quantity of available nutrients is key in the regulation of ribosome biogenesis.
PMID: 15489289, PMID: 18303986

Formation of transcription initiation complexes at the rDNA promoter depends on the association of RNA Pol I with the Rrn3p transcription factor, which is regulated by  phosphorylation/dephosphorylation of Rrn3p. During normal conditions, a surface serine patch on Rrn3p is not phosphorylated, enabling it to bind  RNA Pol I for efficient rDNA transcription. In stress conditions, the surface serine patch undergoes phosphorylation, which impairs the interaction of Rrn3p with RNA Pol I, repressing Pol I transcription, and thereby also reducing ribosome production and cell growth. The presence of glucose results in increased expression of RRN3. In cells treated with rapamycin, Rrn3p is subject to proteasome-dependent degradation, reducing the cellular amount of transcription-initiation competent RNA Pol I - Rrn3p complexes.
PMID: 19796927, PMID: 8670901, PMID: 20421203, PMID: 20154141, PMID: 18084032, PMID: 11717393, PMID: 14595104

Ribosomal protein genes and ribosomal biogenesis genes are transcribed by RNA polymerase II.
The activation of these promoters requires the forkhead-like transcription factor, Fhl1p, the acitvity of which is subject to nutrient regulation via the Ifh1 activator and the Crf1 repressor. Under lack of stress, the TorC1 complex retains Crf1p in the cytoplasm in a dephosphorylated, inactive state. Upon nutrient deprivation, the PKA-responsive Yak1 kinase phosphorylates Crf1p, resulting in its translocation to the nucleus, where Crf1p competes with the Ifh1 activator to bind Fhl1p. The transcription factor Sfp1p also mediates TorC1 regulation of ribosomal protein and ribosomal biogenesis genes. Interaction of Sfp1p with TorC1 reduces Sch9p phosphorylation, resulting in a negative feedback loop. 
PMID: 15620355, PMID: 19796927

Transcription by RNA polymerase III is negatively regulated by Maf1, a highly conserved repressor. Both the localization and activity of Maf1p are regulated by phosphorylation at various sites, mediated by TORC1, protein kinase A (PKA), and Sch9p.  In its dephosphorylated state, Maf1p binds the N-terminus of the Rpc160p subunit of Pol III to prevent closed-complex formation. Maf1p is maintained in the cytoplasm during vegetative growth via PKA- or Sch9p-mediated phosphorylation. Dephosphorylation allows translocation of Maf1p to the nucleus and nucleolus under stress conditions, which shuts down RNA Pol III transcription.Phosphorylation of Maf1p by CK2 occurs at promoters, which releases Maf1p from chromatin, liberating RNA Pol III from inhibition.
PMID: 19684113, PMID: 19299514, PMID: 21383183, PMID: 17005718, PMID: 22810236

Diagram labels: cytosol; nucleus
References:
- Li B et al. (1999) Transcriptional elements involved in the repression of ribosomal protein synthesis. Mol Cell Biol. PMID 10409730
- Lee J et al. (2009) Regulation of RNA polymerase III transcription involves SCH9-dependent and SCH9-independent branches of the target of rapamycin (TOR) pathway. J Biol Chem. PMID 19299514
- Jenner L et al. (2012) Crystal structure of the 80S yeast ribosome. Curr Opin Struct Biol. PMID 22884264
- Fath S et al. (2001) Differential roles of phosphorylation in the formation of transcriptional active RNA polymerase I. Proc Natl Acad Sci U S A. PMID 11717393
- Lempiäinen H et al. (2009) Growth control and ribosome biogenesis. Curr Opin Cell Biol. PMID 19796927
- Mager WH et al. (1990) Multifunctional DNA-binding proteins mediate concerted transcription activation of yeast ribosomal protein genes. Biochim Biophys Acta. PMID 2207166
- Warner JR (1999) The economics of ribosome biosynthesis in yeast. Trends Biochem Sci. PMID 10542411
- Verschoor A et al. (1998) Three-dimensional structure of the yeast ribosome. Nucleic Acids Res. PMID 9421530
- Yamamoto RT et al. (1996) RRN3 gene of Saccharomyces cerevisiae encodes an essential RNA polymerase I transcription factor which interacts with the polymerase independently of DNA template. EMBO J. PMID 8670901
- Conrad M et al. (2014) Nutrient sensing and signaling in the yeast Saccharomyces cerevisiae. FEMS Microbiol Rev. PMID 24483210
- Goetze H et al. (2010) Alternative chromatin structures of the 35S rRNA genes in Saccharomyces cerevisiae provide a molecular basis for the selective recruitment of RNA polymerases I and II. Mol Cell Biol. PMID 20154141
- Philippi A et al. (2010) TOR-dependent reduction in the expression level of Rrn3p lowers the activity of the yeast RNA Pol I machinery, but does not account for the strong inhibition of rRNA production. Nucleic Acids Res. PMID 20421203
- Graczyk D et al. (2011) Casein kinase II-mediated phosphorylation of general repressor Maf1 triggers RNA polymerase III activation. Proc Natl Acad Sci U S A. PMID 21383183
- Claypool JA et al. (2004) Tor pathway regulates Rrn3p-dependent recruitment of yeast RNA polymerase I to the promoter but does not participate in alteration of the number of active genes. Mol Biol Cell. PMID 14595104
- Zhao Y et al. (2003) Autoregulation in the biosynthesis of ribosomes. Mol Cell Biol. PMID 12509467
- Venema J et al. (1999) Ribosome synthesis in Saccharomyces cerevisiae. Annu Rev Genet. PMID 10690410
- Gerber J et al. (2008) Site specific phosphorylation of yeast RNA polymerase I. Nucleic Acids Res. PMID 18084032
- Zaman S et al. (2008) How Saccharomyces responds to nutrients. Annu Rev Genet. PMID 18303986
- Huber A et al. (2009) Characterization of the rapamycin-sensitive phosphoproteome reveals that Sch9 is a central coordinator of protein synthesis. Genes Dev. PMID 19684113
- Mager WH et al. (1997) A new nomenclature for the cytoplasmic ribosomal proteins of Saccharomyces cerevisiae. Nucleic Acids Res. PMID 9396790
- Rudra D et al. (2004) What better measure than ribosome synthesis? Genes Dev. PMID 15489289
- Zhao Y et al. (2006) Fine-structure analysis of ribosomal protein gene transcription. Mol Cell Biol. PMID 16782874
- Moir RD et al. (2006) Protein kinase A regulates RNA polymerase III transcription through the nuclear localization of Maf1. Proc Natl Acad Sci U S A. PMID 17005718
- Moir RD et al. (2012) Recovery of RNA polymerase III transcription from the glycerol-repressed state: revisiting the role of protein kinase CK2 in Maf1 phosphoregulation. J Biol Chem. PMID 22810236